W 7
Cavia porcellus, Comparative Toxicogenomics Database, MeSH C017967

Interactions in context:
- W 7 inhibits the reaction [TAC1 protein results in increased secretion of Adenosine Triphosphate] (PMID 20736509)
